# ScrR regulon

Organism: Bifidobacterium adolescentis ATCC 15703
Source: RegPrecise 3
Regulator type: Transcription factor
Size: 2 genes in 1 operons
Method: comparative genomics reconstruction; positions are relative to the first gene's start codon

Regulated operons:
- scrP-scrT1. Site: ATATCGAACCGGTTCGACAC at -91 (score 6.8). Genes: scrP (BAD_0078): Sucrose phosphorylase (EC 2.4.1.7); scrT1 (BAD_0079): Sucrose permease, MFS family.

Biological process: Sucrose utilization
Effector: Sucrose
Regulator family: LacI
Regulator locus tag: BAD_0075
Regulog: ScrR - Bifidobacteriaceae
